(6R)-10-Formyltetrahydropteroyldiglutamate
KEGG compound C05928
Also called: 10-Formyl-THF-L-glutamate; (6R)-10-HCO-H4PteGlu2

[Properties]
- Formula: C25H30N8O10
- Exact mass: 602.2085
- Mol weight: 602.55

[Reactions]
- ATP + 10-Formyltetrahydrofolate + L-Glutamate <=> ADP + Orthophosphate + (6R)-10-Formyltetrahydropteroyldiglutamate (R01654, EC 6.3.2.12, 6.3.2.17)
- n-1 ATP + (6R)-10-Formyltetrahydropteroyldiglutamate + n-1 L-Glutamate <=> n-1 ADP + n-1 Orthophosphate + 10-Formyltetrahydrofolylpolyglutamate (R05197, EC 6.3.2.17)

[Cross-references]
- PubChem: 8216
- NIKKAJI: J2.760.737C
